Possible Homo sapiens genes, matched automatically to the figure's text: VCL, EDA, XG, HMGB1

Caption: Poly(N-vinylcaprolactam) nanogels loaded with MnO2 nanoparticles in situ as PM NGs, then chlorin e6 (Ce6) was loaded and cyclic GMP-AMP (cGAMP) was coated with apoptotic cancer cell membranes (AMs) as nanovaccine to enhance recognition by antigen-presenting cells (APCs). This nanovaccine was subcutaneously injected at the left groin of healthy mice. The system activates the STING pathway to promote immune responses and T-cell activation. In the tumor microenvironment, Mn+2 and Ce6 are released to induce chemodynamic therapy (CDT) and sonodynamic therapy (SDT) under ultrasound irradiation, leading to immunogenic cell death (ICD), as evidenced by increased the release of high mobility group protein 1 (HMGB-1) and adenosine 5′-triphosphate (ATP), as well as calreticulin (CRT). ICD promotes the activation of Dendritic cells (DCs) which subsequently activate T-cells in the lymph nodes. This combined effects of tumor cell killing and immune activation enable full-cycle immunomodulation for the suppression of bilateral tumors. Reproduced from ref. [121] with permission from Elsevier. This work is licensed under a Creative Commons Attribution 4.0 (CC BY) International License
Paper: Immunomodulatory Nanomaterials: Design Strategies, Mechanisms, Biomedical Applications, and Future Perspectives. Maharshi Thalla, et al. Biomedicines. 2026 May;14(5). PMC13203554, F2
Pathway figure: Immunomodulatory Nanomaterials: Design Strategies, Mechanisms, Biomedical Applications, and Future Perspectives
